IL12-mediated signaling pathway (Human)
Organism: Homo sapiens
Type: Gene Ontology causal activity model

Activities:
1. protein binding, enabled by IL12A [PMID 10899108]
   input: IL12B [PMID 8943050]
   occurs in: extracellular region [PMID 10899108]
   part of: interleukin-12-mediated signaling pathway [PMID 10899108]
   directly positively regulates (+) step 3 (IL12A cytokine activity) [PMID 10899108]; step 2 (IL12B cytokine activity) [PMID 10899108]
2. cytokine activity, enabled by IL12B [PMID 7584494]
   occurs in: extracellular region [PMID 7584494]
   part of: interleukin-12-mediated signaling pathway [PMID 7584494]
   directly positively regulates (+) step 4 (IL12RB1 interleukin-12 receptor activity) [PMID 7584494]
3. cytokine activity, enabled by IL12A [PMID 7584494]
   occurs in: extracellular region [PMID 16456693]
   part of: interleukin-12-mediated signaling pathway [PMID 7584494]
   directly positively regulates (+) step 4 (IL12RB1 interleukin-12 receptor activity) [PMID 7584494]
4. interleukin-12 receptor activity, enabled by IL12RB1 [PMID 8943050]
   input: TYK2 [PMID 7528775]
   occurs in: plasma membrane [PMID 8943050]
   part of: interleukin-12-mediated signaling pathway [PMID 8943050]
   directly positively regulates (+) step 6 (IL12RB2 coreceptor activity) [PMID 8943050]; step 5 (TYK2 protein tyrosine kinase activity) [PMID 8943050]
5. protein tyrosine kinase activity, enabled by TYK2 [PMID 10542297]
   occurs in: cytoplasmic side of plasma membrane [PMID 7528775]
   part of: interleukin-12-mediated signaling pathway [PMID 7528775]
6. coreceptor activity, enabled by IL12RB2 [PMID 8943050]
   input: JAK2 [PMID 7528775]
   occurs in: plasma membrane [PMID 8943050]
   part of: interleukin-12-mediated signaling pathway [PMID 8943050]
   directly positively regulates (+) step 7 (JAK2 protein tyrosine kinase activity) [PMID 7528775, PMID 8943050]
7. protein tyrosine kinase activity, enabled by JAK2 [PMID 15143187]
   occurs in: extrinsic component of cytoplasmic side of plasma membrane [PMID 7528775]
   part of: interleukin-12-mediated signaling pathway [PMID 7528775]
   directly positively regulates (+) step 8 (STAT4 DNA-binding transcription factor activity) [PMID 15143187]
8. DNA-binding transcription factor activity, enabled by STAT4 [PMID 7638186]
   occurs in: nucleus [PMID 7638186]
   part of: interleukin-12-mediated signaling pathway (part of T-helper 1 cell differentiation) [PMID 7638186]

Gene products: IL12A, IL12B, IL12RB1, IL12RB2, JAK2, STAT4, TYK2